Bimekizumab (USAN/INN)
KEGG drug D11550
Also called: Bimekizumab (genetical recombination) (JAN); Bimzelx (TN)

[Properties]
Formula: C6552H10132N1750O2029S42
Exact mass: 147137.1715
Mol weight: 147227.87
Type: Peptide Monoclonal antibody
Sequence: (Heavy chain) EVQLVESGGG LVQPGGSLRL SCAASGFTFS DYNMAWVRQA PGKGLEWVAT ITYEGRNTYY RDSVKGRFTI SRDNAKNSLY LQMNSLRAED TAVYYCASPP QYYEGSIYRL WFAHWGQGTL VTVSSASTKG PSVFPLAPSS KSTSGGTAAL GCLVKDYFPE PVTVSWNSGA LTSGVHTFPA VLQSSGLYSL SSVVTVPSSS LGTQTYICNV NHKPSNTKVD KKVEPKSCDK THTCPPCPAP ELLGGPSVFL FPPKPKDTLM ISRTPEVTCV VVDVSHEDPE VKFNWYVDGV EVHNAKTKPR EEQYNSTYRV VSVLTVLHQD WLNGKEYKCK VSNKALPAPI EKTISKAKGQ PREPQVYTLP PSRDELTKNQ VSLTCLVKGF YPSDIAVEWE SNGQPENNYK TTPPVLDSDG SFFLYSKLTV DKSRWQQGNV FSCSVMHEAL HNHYTQKSLS LSPGK (Light chain) AIQLTQSPSS LSASVGDRVT ITCRADESVR TLMHWYQQKP GKAPKLLIYL VSNSEIGVPD RFSGSGSGTD FRLTISSLQP EDFATYYCQQ TWSDPWTFGQ GTKVEIKRTV AAPSVFIFPP SDEQLKSGTA SVVCLLNNFY PREAKVQWKV DNALQSGNSQ ESVTEQDSKD STYSLSSTLT LSKADYEKHK VYACEVTHQG LSSPVTKSFN RGEC (Disulfide bridge: H22-H96, H152-H208, H228-L214, H234-H'234, H237-H'237, H269-H329, H375-H433, H'22-H'96, H'152-H'208, H'228-L'214, H'269-H'329, H'375-H'433, L23-L88, L134-L194, L'23-L'88, L'134-L'194)

[Efficacy]
Antipsoriatic, Anti-IL-17A/IL-17F antibody

[Diseases]
Plaque psoriasis

[Targets]
IL17A
IL17F

[Pathways of the targets]
Cytokine-cytokine receptor interaction (hsa04060)
IL-17 signaling pathway (hsa04657)

[Class]
Immunological agent
DG02019  Interleukin inhibitor

[Classification]
Anatomical Therapeutic Chemical (ATC) classification > L ANTINEOPLASTIC AND IMMUNOMODULATING AGENTS > L04 IMMUNOSUPPRESSANTS > L04A IMMUNOSUPPRESSANTS > L04AC Interleukin inhibitors > L04AC21 Bimekizumab
Therapeutic category of drugs in Japan > 3  Agents affecting metabolism > 39  Other agents affecting metabolism > 399  Miscellaneous > 3999  Others
Drug groups > Immunological agent > DG02019  Interleukin inhibitor
Drug classes > Immunological agent > DG02019  Interleukin inhibitor
Target-based classification of drugs > Signaling molecules and receptors > Cytokines > Interleukins > IL17A
Target-based classification of drugs > Signaling molecules and receptors > Cytokines > Interleukins > IL17F
New drug approvals in the USA [br08319.html] > New molecular entities and new therapeutic biological products
New drug approvals in Europe [br08329.html] > European public assessment reports (EPAR) authorised medicine
New drug approvals in Japan [br08318.html] > Drugs with new active ingredients
New drug approvals in the USA, Europe and Japan [br08328.html] > Approval dates by FDA, EMA and PMDA

[Comment]
Treatment of moderate to severe plaque psoriasis
Therapeutic category: 3999
ATC code: L04AC21
Product: D11550<JP/US>

[Cross-references]
CAS: 1418205-77-2
PubChem: 384585526
